# HOXB1 (homeobox B1)

Organism: Homo sapiens
Source: CollecTRI2
Regulator class: DNA-binding transcription factor
Content: signed links from curated resources and from text mining of abstracts (ExTRI2); counts in brackets are statements of an increase or a decrease

Activated targets (13):
- CRABP1 (cellular retinoic acid binding protein 1): ExTRI2; PMID 21637844
- HOXB1 (homeobox B1): TFactS, Pavlidis2021; PMID 9218805
- HOXB9 (homeobox B9): ExTRI2; PMID 10885747
- FGF17 (fibroblast growth factor 17): ExTRI2; PMID 35257173
- HOXB5 (homeobox B5): ExTRI2; PMID 1675427
- GATA2 (GATA binding protein 2): ExTRI2, GEREDB (3 up, 0 down); PMID 10556076
- CYP26C1 (cytochrome P450 family 26 subfamily C member 1): ExTRI2; PMID 15872003
- FGF8 (fibroblast growth factor 8): ExTRI2; PMID 35257173
- EPHA2 (EPH receptor A2): ExTRI2, TFactS (3 up, 0 down); PMID 9733765
- GATA3 (GATA binding protein 3): ExTRI2, GEREDB (2 up, 0 down); PMID 10556076
- RET (ret proto-oncogene): ExTRI2; PMID 35257173
- HOXD9 (homeobox D9): ExTRI2; PMID 9774637
- OTX2 (orthodenticle homeobox 2): ExTRI2, SIGNOR (4 up, 0 down); PMID 9556594

Repressed targets (6):
- HOXB2 (homeobox B2): ExTRI2, GEREDB (1 up, 1 down); PMID 9242495, 10373562
- LHX5 (LIM homeobox 5): ExTRI2; PMID 21637844
- LHX9 (LIM homeobox 9): ExTRI2; PMID 21637844
- PBX1 (PBX homeobox 1): NTNU Curated; PMID 17131398
- PHOX2B (paired like homeobox 2B): ExTRI2, TFactS; PMID 15289435
- TCF4 (transcription factor 4): TRRUST; PMID 15126340

Targets with no sign in the literature, given a positive sign by the database's default rules (2):
- COL5A2 (collagen type V alpha 2 chain): ExTRI2; PMID 23167388
- HOXA1 (homeobox A1): ExTRI2; PMID 16890163, 9869297
